LMNB1: pathway-derived functional interactions
Reactome functional interaction network. Organism: Homo sapiens.

- LMNB1 inhibits (-) [inhibition] ASF1A, CABIN1, H1-0, HIRA, HMGA1, HMGA2, UBN1.
- LMNB1 inhibits (-) and is acted on by [activation, inhibition] RB1.
- LMNB1 is acted on by [activation, catalysis] CASP6.
- LMNB1 is acted on by [activation, same reaction] CASP2.
- LMNB1 is acted on by [activation] TP53.
- LMNB1 is acted on by [catalysis] CASP3, CDK5, CDK5R1.
- LMNB1 is functionally linked, without direction, to [same complex, shared input] ACD, H3-4, H4C1, LMNA, POT1, RAD21, REC8, SMC1A, SMC1B, SMC3, STAG1, STAG2, STAG3, SUN1, SUN2, SYCP2, SYCP3, SYNE1, SYNE2, TERF1, TERF2, TERF2IP, TINF2.
- LMNB1 is functionally linked, without direction, to [same reaction] EP400.